YdfD/YisV regulon
Lactobacillus plantarum WCFS1, RegPrecise 3

Biological process: Metabolite transport
Regulator family: GntR/MocR
Regulator locus tag: lp_1407
Regulog: YdfD/YisV - Lactobacillaceae
Regulator type: Transcription factor
Regulation mode: repressor (activator)
Size: 1 genes in 1 operons
Method: comparative genomics reconstruction; positions are relative to the first gene's start codon

Regulated operons:
Operon yisU
  Site: TGGTTGG-(16)-TGGTTGG at -155 (score 8.6)
  yisU (lp_1409): Hypothetical efflux transporter, LysE family
